# transcription factor C subunit 7
KEGG ortholog K15206
Symbol: TFC7

Functional classification:
- KEGG Orthology (KO) > Brite Hierarchies > Protein families: genetic information processing > Transcription machinery
- Transcription machinery > Eukaryotic type > RNA polymerase III system > Basal transcription factors > TFIIIC, fungi type

Genes in model organisms:
- Saccharomyces cerevisiae (budding yeast): HUF, TFC7

References:
- Manaud N et al. A chimeric subunit of yeast transcription factor IIIC forms a subcomplex with tau95. Mol Cell Biol 18:3191-200 (1998) PMID:9584160
